# Calcium iodide
KEGG compound C18381

Properties
* Formula: CaI2
* Exact mass: 293.7715
* Mol weight: 293.89

Cross-references
* CAS: 10102-68-8
* PubChem: 124489055
* ChEBI: 81718
